nornidulin biosynthetic gene cluster (FunBGCs FBGC00666)

Organism: Aspergillus sp. SCSIO SX7S7
Core enzymes: NR-PKS, HR-PKS

Genes, in cluster order
- depD (WHF58361.1): polyketide synthase DepD
- depE (WHF58362.1): transcription factor DepE
- depF (WHF58363.1): decarboxylase DepF
- depG (WHF58364.1): cytochrome P450 monooxygenase DepG
- depH (WHF58365.1): polyketide synthase DepH

References: doi:10.1016/j.apsb.2023.05.036